MNXR169602: alcohol dehydrogenase (cytochrome c)

Reaction: 2 Fe(II)-[cytochrome c] + an aldehyde = 2 Fe(III)-[cytochrome c] + a primary alcohol
Not balanced or not checked.
Compounds:
- Fe(II)-[cytochrome c] (MNXM1090057; rheaG:10350)
- an aldehyde (MNXM277; chebi:17478), CHO*, charge 0, SMILES [*]C=O
- Fe(III)-[cytochrome c] (MNXM1090881; rheaG:14399)
- a primary alcohol (MNXM730353; chebi:15734), CH3O*, charge 0, SMILES [*]CO
EC numbers: 1.1.2.8 (alcohol dehydrogenase (cytochrome c))

The same reaction in each source database:
- Rhea 51020: a primary alcohol + 2 Fe(III)-[cytochrome c] = an aldehyde + 2 Fe(II)-[cytochrome c] + 2 H(+)
